MNXR179677: R_Bc30

Reaction: hexadecanoate (MNXM108) = Hexadecanoic acid_biomass (MNXM526242)
Not balanced or not checked.
Compounds:
- hexadecanoate (MNXM108; chebi:7896), C16H31O2, charge -1, SMILES CCCCCCCCCCCCCCCC(=O)[O-]
- Hexadecanoic acid_biomass (MNXM526242; seedM:cpd29798)

The same reaction in each source database:
- ModelSEED rxn31137 (R_Bc30): Palmitate = Hexadecanoic acid_biomass
